Regulon: CGSSp9BS68_01463 regulon
Species: Streptococcus pneumoniae SP9-BS68
Database: Abasy Atlas

Targets (8):
- CGSSp9BS68_01418, bacteriocin BlpJ
- CGSSp9BS68_01473, BlpT protein, fusion
- CGSSp9BS68_01413, bacteriocin BlpK
- CGSSp9BS68_01423, bacteriocin BlpI
- trmB, tRNA (guanine-N(7))-methyltransferase
- CGSSp9BS68_06600, hypothetical protein
- CGSSp9BS68_01428, hypothetical protein
- CGSSp9BS68_01393, immunity protein BlpL
